Relations of Saccharomyces cerevisiae RNR3 in KEGG, through Pathway Commons
The pairs below are inferred automatically from reactions and complexes. Any citations are for those, not for the pair itself.

RNR3 catalyses a step that follows the step catalysed by CHS1.
RNR3 controls consumption of Tryparedoxin; ribonucleoside diphosphate.
RNR3 controls production of 2'-deoxyribonucleoside diphosphate; Tryparedoxin disulfide.